Pathway figure: Pathway to translating nonclinical to clinical outcomes for TB
Paper: Development of New Tuberculosis Drugs: Translation to Regimen Composition for Drug-Sensitive and Multidrug-Resistant Tuberculosis. Jacqueline P. Ernest, et al. Annu Rev Pharmacol Toxicol. ;61:495-516. PMC7790895, F2

Caption: Pathway to translating nonclinical to clinical outcomes for TB. Different pathways exist to translate preclinical to clinical outcomes. Two methods reviewed here include a PK approach and a systems approach. The PK approach can be used to predict equivalent drug exposure between nonclinical models and humans. Here, the assumption is that the outcomes will be comparable between species if drug exposure is matched. However, with the complexity of TB disease, a more systems-like approach may be necessary, as species differences in disease pathology do not capture the full spectrum of outcomes in patients. This approach therefore incorporates host-specific differences and models host-bacteria-drug dynamics at the site of action to make more accurate predictions in patients. Abbreviations: MIC, minimum inhibitory concentration; PK, pharmacokinetics; PD, pharmacodynamics; TB, tuberculosis.
